Guanine nucleotide-binding protein G(I)/G(S)/G(O) subunit gamma-12 (gene GNG12, UniProt Q9UBI6, HMDBP08405, locus 1p31.3)

Organism: Homo sapiens
Location: Cell membrane; Lipid-anchor; Cytoplasmic side (Potential)
General function: Involved in signal transducer activity
Specific function: Guanine nucleotide-binding proteins (G proteins) are involved as a modulator or transducer in various transmembrane signaling systems. The beta and gamma chains are required for the GTPase activity, for replacement of GDP by GTP, and for G protein- effector interaction
Domains: G-gamma (PF00631)

Associated metabolites:
Guanosine triphosphate; Guanosine diphosphate; Guanosine monophosphate

Pathways:
Corticotropin Activation of Cortisol Production (SMP00310); Dopamine Activation of Neurological Reward System (SMP00308); Excitatory Neural Signalling Through 5-HTR 4 and Serotonin (SMP00309); Excitatory Neural Signalling Through 5-HTR 6 and Serotonin (SMP00312); Excitatory Neural Signalling Through 5-HTR 7 and Serotonin (SMP00311); Intracellular Signalling Through Adenosine Receptor A2a and Adenosine (SMP00320); Intracellular Signalling Through Adenosine Receptor A2b and Adenosine (SMP00321); Intracellular Signalling Through FSH Receptor and Follicle Stimulating Hormone (SMP00333); Intracellular Signalling Through Histamine H2 Receptor and Histamine (SMP00335); Intracellular Signalling Through LHCGR Receptor and Luteinizing Hormone/Choriogonadotropin (SMP00338); Intracellular Signalling Through PGD2 receptor and Prostaglandin D2 (SMP00343); Intracellular Signalling Through Prostacyclin Receptor and Prostacyclin (SMP00354); Vasopressin Regulation of Water Homeostasis (SMP00322)

Gene Ontology:
Component: cell part; heterotrimeric g-protein complex; membrane part; extrinsic to plasma membrane; extrinsic to membrane
Function: molecular transducer activity; signal transducer activity
Process: g-protein coupled receptor protein signaling pathway; cell surface receptor linked signaling pathway; signaling pathway; signaling

References:
PMID 15489334, PMID 10931946, PMID 18669648, PMID 17081983, PMID 17053785, PMID 10819326, PMID 11714923